MNXR145575: 4alpha-methyl-5alpha-ergosta-8,14,24(28)-trien-3beta-ol Delta14 reductase

Reaction: 4alpha-methylfecosterol + NADP(+) = H(+) + 4alpha-methyl-5alpha-ergosta-8,14,24(28)-trien-3beta-ol + NADPH
Mass and charge balanced.
EC numbers: 1.3.1.70 (Delta(14)-sterol reductase)

The same reaction in each source database:
- KEGG R07483: 4alpha-Methyl-5alpha-ergosta-8,14,24(28)-trien-3beta-ol + NADPH + H+ <=> 4alpha-Methylfecosterol + NADP+
- MetaCyc RXN-4144 (4alpha-methyl-5alpha-ergosta-8,14,24(28)-trien-3beta-ol Delta14 reductase): 4alpha-methylfecosterol + NADP+ <= 4alpha-methyl-5alpha-ergosta-8,14,24(28)-trien-3beta-ol + NADPH + H+
- ModelSEED rxn07314 (R07483; 4alpha-methyl-5alpha-ergosta-8,14,24(28)-trien-3beta-ol delta14 reductase): NADPH + H+ + delta8,14 -Sterol = NADP + 4alpha-Methylfecosterol
